Organism: Saccharomyces cerevisiae S288C
Location: Golgi apparatus membrane; Multi-pass membrane protein. Cytoplasmic vesicle membrane; Multi-pass membrane protein. Endoplasmic reticulum membrane; Multi-pass membrane protein.
General function: Involved in transmembrane transport
Specific function: Involved in the import of GDP-mannose from the cytoplasm into the Golgi lumen. Defective copy causes severe glycosylation defect and abnormal retention of soluble endoplasmic reticulum proteins. Involved in vanadate sensitivity

Metabolites:
Guanosine diphosphate mannose; Guanosine monophosphate

Gene Ontology:
Component: intrinsic to membrane; integral to membrane; cell part; membrane part
Function: transporter activity; transmembrane transporter activity; substrate-specific transmembrane transporter activity; carbohydrate transmembrane transporter activity; nucleotide-sugar transmembrane transporter activity
Process: transmembrane transport; establishment of localization; transport; carbohydrate transport; nucleotide-sugar transport

References:
PMID 8632002, PMID 7672592, PMID 9290212, PMID 9169869, PMID 2137555, PMID 2014241, PMID 7877969, PMID 9335583, PMID 9184829, PMID 9395539, PMID 10570930, PMID 11067855, PMID 12478588, PMID 14562095, PMID 14562106, PMID 15494368, PMID 16699524, PMID 16847258

Protein: GDP-mannose transporter 1 (VRG4, YGL225W, UniProt P40107); also called GMT 1, Low dye-binding protein 3, Morphogenesis checkpoint-dependent protein 3, Vanadate resistance glycosylation protein 4